Ortholog: alpha-galactoside transport system substrate-binding protein
KEGG ortholog K25096
Symbol: agpA

Functional classification:
- KEGG Orthology (KO) > Brite Hierarchies > Protein families: signaling and cellular processes > Transporters
- Transporters > ABC transporters, prokaryotic type > Saccharide, polyol, and lipid transporters > Alpha-galactoside transporter

Cross-references:
- COG: COG0747
- TC: 3.A.1.5.7

References:
- Gage DJ and Long SR. alpha-Galactoside uptake in Rhizobium meliloti: isolation and characterization of agpA, a gene encoding a periplasmic binding protein required for melibiose and raffinose utilization. J Bacteriol 180:5739-48 (1998) PMID:9791127
